Comparative Transcriptomic Analysis on White and Blue Flowers of Platycodon grandiflorus to Elucidate Genes Involved in the Biosynthesis of Anthocyanins
Comparative Transcriptomic Analysis on White and Blue Flowers of Platycodon grandiflorus to Elucidate Genes Involved in the Biosynthesis of Anthocyanins. Yanping Lv, et al. Iran J Biotechnol. 2021 Jul;19(3):e2811-e2811. PMC8590723, F4

Proposed platyconin biosynthetic pathway in P. grandiflorus. A) Dotted arrows indicated multistep reactions. Enzymes responsible for the conversion of certain substrate were enumerated next to the respective arrow. B) Chemical structures of cyanidin and pelargonidin to show hydroxyl group(s) bonded to B ring of flavonoids, compared with delphinidin.
